Type: protein
Organism: Homo sapiens

Targets:
[this protein] up-regulates the activity of PLK1 by binding. PMID 24413556
[this protein] up-regulates the activity of H3C1 by phosphorylation at Thr4, Thr3. PMID 20705812

Regulator: HASPIN
Identifier: Q8TF76
Protein name: Serine/threonine-protein kinase haspin